Transcription factor: Rere (arginine glutamic acid dipeptide (RE) repeats)
Species: Mus musculus
Database: TRRUST v2
Content: regulatory links found by sentence-based text mining and checked by hand

Targets, direction not stated (1):
- Rarb (retinoic acid receptor, beta): PMID 20164929
